SNORA24 (Homo sapiens): relations recorded in Comparative Toxicogenomics Database

SNORA24 is affected by Enterolactone [PMID 19167446]; Lactic Acid [PMID 30851411]; aflatoxin B1 [PMID 27153756]; bisphenol A [PMID 30903817]; cisplatin [PMID 27392435]; coumestrol [PMID 19167446]; nickel sulfate [PMID 22714537]; temozolomide [PMID 31758290].